MNXR191071: reaction in the MetaNetX namespace

Reaction: 4 malonyl-CoA + (S)-methylmalonyl-CoA + 10 NADPH + octanoate = 10-methylstearic acid + 5 CO2 + 10 NADP(+) + 5 CoA + 5 H2O
Not balanced or not checked.
Compounds:
- malonyl-CoA (MNXM1106093; chebi:57384), C24H33N7O19P3S, charge -5, SMILES CC(C)(COP(=O)([O-])OP(=O)([O-])OC[C@H]1O[C@@H](N2C=NC3=C2N=CN=C3N)[C@H](O)[C@@H]1OP(=O)([O-])[O-])[C@@H](O)C(=O)NCCC(=O)NCCSC(=O)CC(=O)[O-]
- (S)-methylmalonyl-CoA (MNXM1107904; chebi:57327), C25H35N7O19P3S, charge -5, SMILES C[C@@H](C(=O)[O-])C(=O)SCCNC(=O)CCNC(=O)[C@H](O)C(C)(C)COP(=O)([O-])OP(=O)([O-])OC[C@H]1O[C@@H](N2C=NC3=C2N=CN=C3N)[C@H](O)[C@@H]1OP(=O)([O-])[O-]
- NADPH (MNXM738702; chebi:57783), C21H26N7O17P3, charge -4, SMILES NC(=O)C1=CN([C@@H]2O[C@H](COP(=O)([O-])OP(=O)([O-])OC[C@H]3O[C@@H](N4C=NC5=C4N=CN=C5N)[C@H](OP(=O)([O-])[O-])[C@@H]3O)[C@@H](O)[C@H]2O)C=CC1
- octanoate (MNXM750; chebi:25646), C8H15O2, charge -1, SMILES CCCCCCCC(=O)[O-]
- 10-methylstearic acid (MNXM1106999; biggM:mocdca)
- CO2 (MNXM13; chebi:16526), CO2, charge 0, SMILES O=C=O
- NADP(+) (MNXM5; chebi:58349), C21H25N7O17P3, charge -3, SMILES NC(=O)C1=CC=C[N+]([C@@H]2O[C@H](COP(=O)([O-])OP(=O)([O-])OC[C@H]3O[C@@H](N4C=NC5=C4N=CN=C5N)[C@H](OP(=O)([O-])[O-])[C@@H]3O)[C@@H](O)[C@H]2O)=C1
- CoA (MNXM727276; chebi:57287), C21H32N7O16P3S, charge -4, SMILES CC(C)(COP(=O)([O-])OP(=O)([O-])OC[C@H]1O[C@@H](N2C=NC3=C2N=CN=C3N)[C@H](O)[C@@H]1OP(=O)([O-])[O-])[C@@H](O)C(=O)NCCC(=O)NCCS
- H2O (WATER; mnx:WATER), H2O, charge 0, SMILES [H]O[H]

The same reaction in each source database:
- BiGG FASm180: 5 CO2 CO2 + 5 Coenzyme A + 5 H2O H2O + 10 Nicotinamide adenine dinucleotide phosphate + 10-methylstearic acid = 15 H+ + 4 Malonyl CoA C24H33N7O19P3S + (S)-Methylmalonyl-CoA + 10 Nicotinamide adenine dinucleotide phosphate - reduced + Octanoate (n-C8:0)
